NPC (cpd16357) in ModelSEED biochemistry

formula C28H31N4O6, charge 1, mass 519.0; SMILES CCc1c2c(nc3ccc(OC(=O)N4CCC([NH3+])CC4)cc13)-c1cc3c(c(=O)n1C2)COC(=O)[C@]3(O)CC; InChIKey APWFTHDYKJHNEV-NDEPHWFRSA-O

KEGG C16543

Formed in:
- Irinotecan => NPC (rxn11785)
- 2 O2 + 2 Reduced flavoprotein + Irinotecan <=> 2 H2O + 2 Oxidized flavoprotein + NPC + Glutaral (rxn12029, EC 1.14.14.1)
Consumed in:
- NPC => SN-38 (rxn11786, EC 3.1.1.1)
- H2O + NPC <=> H+ + SN-38 + 4-Amino-1-piperidinecarboxylic acid (rxn12030, EC 3.1.1.1)